6-nitroquipazine
Mus musculus, Comparative Toxicogenomics Database, MeSH C031227

6-nitroquipazine analog results in increased activity of protein:
- Taar1 (PMID 19725810)

Interactions in context:
- [6-nitroquipazine analog results in increased activity of TAAR1 protein] which results in increased abundance of Cyclic AMP (PMID 19725810)
